A drug

Properties:
  Formula: C23H30O3
  Exact mass: 354.2195
  Mol weight: 354.48

Efficacy:
  Antipsoriatic, Retinoic acid receptor agonist

Targets:
  NR1B (RAR)
  NR2B (RXR)

Pathways of the targets:
  Th17 cell differentiation (hsa04659)

Interactions:
  Drug interaction

Class:
  Vitamin and mineral
  DG01604  Retinol derivative

Name of this drug: Etretinate (JAN/USAN/INN)
KEGG drug D00316
Also called: Tegison (TN)

Classification:
  Anatomical Therapeutic Chemical (ATC) classification > D DERMATOLOGICALS > D05 ANTIPSORIATICS > D05B ANTIPSORIATICS FOR SYSTEMIC USE > D05BB Retinoids for treatment of psoriasis > D05BB01 Etretinate
  Therapeutic category of drugs in Japan > 3  Agents affecting metabolism > 31  Vitamins > 311  Vitamins A and D preparations > 3119  Others
  Drug groups > Vitamin and mineral > DG01604  Retinol derivative
  Target-based classification of drugs > Nuclear receptors > Thyroid hormone like receptors > Retinoic acid receptor (RAR) > NR1B (RAR)
  Target-based classification of drugs > Nuclear receptors > Hepatocyte nuclear factor 4 like receptors > Retinoid X receptor (RXR) > NR2B (RXR)

Comment:
  Vitamin A derivative
  Therapeutic category: 3119
  ATC code: D05BB01
  Product: D00316<JP>

Cross-references:
  CAS: 54350-48-0
  PubChem: 7847382
  ChEBI: 4913
  LigandBox: D00316
  NIKKAJI: J2.786C
